Text mining of the figure suggests these Homo sapiens genes: IGF1, RHO, MTOR

Caption: Connections of literature-completed interactome of PI3K-mTOR pathway with other signaling pathways. PI3K-mTOR pathway components as depicted as triangles, and interactors are depicted as circles. Pink links represent interactions found in this study, and gray links are manually curated interactions from the literature. The molecular function of each protein is described by a color code, and interactors are grouped according to their belonging to specific signaling pathways. GAP, GTPase-activating protein; TGF, transforming growth factor; PKC, protein kinase C; MAP, mitogen-activated protein; NFKB, nuclear factor κB; JAK, Janus kinase; STAT, signal transducer and activator of transcription; CaM, calmodulin.
Paper: Interactome Mapping of the Phosphatidylinositol 3-Kinase-Mammalian Target of Rapamycin Pathway Identifies Deformed Epidermal Autoregulatory Factor-1 as a New Glycogen Synthase Kinase-3 Interactor. Fanny Pilot-Storck, et al. Mol Cell Proteomics. 2010 Jul;9(7):1578-1593. PMC2938100, Fig. 4
Pathway figure: Connections of literature-completed interactome of PI3K-mTOR pathway with other signaling pathways
